Reaction: triacylglycerol acylhydrolase
KEGG reaction R02250

Equation
Triacylglycerol + H2O <=> 1,2-Diacyl-sn-glycerol + Fatty acid

Compounds
- H2O (C00001, H2O)
- Fatty acid (C00162, CHO2R)
- Triacylglycerol (C00422, C6H5O6R3)
- 1,2-Diacyl-sn-glycerol (C00641, C5H6O5R2)

Substrate-product pairs
- Fatty acid / Triacylglycerol (RC00020)
- Triacylglycerol / 1,2-Diacyl-sn-glycerol (RC00041)

Pathways
- Glycerolipid metabolism (map00561)
- Metabolic pathways (map01100)
- Biosynthesis of secondary metabolites (map01110)

Modules
- Acylglycerol degradation (M00098)

Enzymes
- triacylglycerol lipase (EC 3.1.1.3)

Orthologs
- triacylglycerol lipase (lip, TGL2, K01046): human LIPC, LIPG; budding yeast TGL2
- bile salt-stimulated lipase (CEL, K12298): human CEL
- patatin-like phospholipase domain-containing protein 3 (PNPLA3, K13534): human PNPLA3
- pancreatic triacylglycerol lipase (PNLIP, PL, K14073): human PNLIP
- pancreatic lipase-related protein 1 (PNLIPRP1, PLRP1, K14074): human PNLIPRP1
- pancreatic lipase-related protein 2 (PNLIPRP2, PLRP2, K14075): human PNLIPRP2
- pancreatic lipase-related protein 3 (PNLIPRP3, PLRP3, K14076): human PNLIPRP3
- gastric triacylglycerol lipase (LIPF, K14452): human LIPF
- TAG lipase / steryl ester hydrolase / phospholipase A2 / LPA acyltransferase (TGL4, K14674): budding yeast TGL4, TGL5; Arabidopsis SDP1-LIKE, SDP1
- TAG lipase / lysophosphatidylethanolamine acyltransferase (TGL3, K14675): budding yeast TGL3
- patatin-like phospholipase domain-containing protein 2 (PNPLA2, ATGL, K16816): human PNPLA2
- lipase ATG15 (ATG15, AUT5, K17900): budding yeast ATG15
- hepatic triacylglycerol lipase (LIPC, K22283): human LIPC
- endothelial lipase (LIPG, K22284): human LIPG
